Aminophylline
Canis lupus familiaris, Comparative Toxicogenomics Database, MeSH D000628

Effects on cell and tissue processes:
- [Aminophylline co-treated with Isoproterenol] results in increased lipid catabolic process, in Subcutaneous Fat (PMID 7195565)
- Aminophylline inhibits the reaction [Sodium Chloride results in increased negative regulation of vasoconstriction], in Kidney (PMID 6864522)
- Aminophylline affects regulation of blood pressure, in Cardiovascular System (PMID 6870387)
- Aminophylline results in increased regulation of blood pressure, in Arteries (PMID 6108802)
- [Propranolol co-treated with Phentolamine] inhibits the reaction [Aminophylline results in increased regulation of blood pressure], in Arteries (PMID 6108802)
- Propranolol inhibits the reaction [Aminophylline results in increased regulation of blood pressure], in Arteries (PMID 6108802)
- Reserpine inhibits the reaction [Aminophylline results in increased regulation of blood pressure], in Arteries (PMID 6108802)
- Aminophylline affects regulation of heart rate, in Heart (PMID 6870387)
- Aminophylline results in increased regulation of heart rate, in Heart (PMID 6108802)
- Propranolol inhibits the reaction [Aminophylline results in increased regulation of heart rate], in Heart (PMID 6108802)
- Reserpine inhibits the reaction [Aminophylline results in increased regulation of heart rate], in Heart (PMID 6108802)
- Aminophylline inhibits the reaction [Adenosine Triphosphate results in increased vasoconstriction], in Mesenteric Arteries (PMID 3753099)
- Aminophylline results in increased vasoconstriction, in Coronary Vessels (PMID 6108802)
- Aminophylline results in increased vasoconstriction, in Mesentery, Blood Vessels (PMID 6108802)
- Aminophylline results in increased vasoconstriction, in Abdomen, Blood Vessels (PMID 6108802)
- Phentolamine inhibits the reaction [Aminophylline results in increased vasoconstriction], in Coronary Vessels (PMID 6108802)
- Phentolamine inhibits the reaction [Aminophylline results in increased vasoconstriction], in Mesentery, Blood Vessels (PMID 6108802)
- Phentolamine inhibits the reaction [Aminophylline results in increased vasoconstriction], in Abdomen, Blood Vessels (PMID 6108802)
- Aminophylline inhibits the reaction [Adenosine results in increased vasodilation], in Coronary Vessels, Arteries (PMID 9369346)
- Aminophylline results in increased vasodilation, in Iliac Artery (PMID 6108802)
